Curated chemical-gene interactions, Comparative Toxicogenomics Database
Organism: Mus musculus

Effects on cell and tissue processes:
- [Pantoprazole affects the compound metabolic process] which results in increased abundance of the compound, in Colon (PMID 36243147)

Compound: indole (MeSH C030374)
